PDK1, pyruvate dehydrogenase kinase, isozyme 1 (Homo sapiens)

Lipid-related gene in the LIPID MAPS Proteome Database (LMP000512). Gene ID 5163. UniProt Q15118.

Synonyms: -
Map Location: 2q31.1
EC Number: 2.7.11.2
Summary: Pyruvate dehydrogenase (PDH) is a mitochondrial multienzyme complex that catalyzes the oxidative decarboxylation of pyruvate and is one of the major enzymes responsible for the regulation of homeostasis of carbohydrate fuels in mammals. The enzymatic activity is regulated by a phosphorylation/dephosphorylation cycle. Phosphorylation of PDH by a specific pyruvate dehydrogenase kinase (PDK) results in inactivation. Multiple alternatively spliced transcript variants have been found for this gene. [provided by RefSeq, Jun 2013]
Catalytic Activity: ATP + [pyruvate dehydrogenase (acetyl- transferring)] = ADP + [pyruvate dehydrogenase (acetyl- transferring)] phosphate. {ECO
Enzyme Regulation: Activity is enhanced by binding to the pyruvate dehydrogenase subunit DLAT. Inhibited by AZD7545; this compound interferes with DLAT binding and thereby inhibits kinase activity. Inhibited by dichloroacetate and radicicol.
Function: Kinase that plays a key role in regulation of glucose and fatty acid metabolism and homeostasis via phosphorylation of the pyruvate dehydrogenase subunits PDHA1 and PDHA2. This inhibits pyruvate dehydrogenase activity, and thereby regulates metabolite flux through the tricarboxylic acid cycle, down-regulates aerobic respiration and inhibits the formation of acetyl-coenzyme A from pyruvate. Plays an important role in cellular responses to hypoxia and is important for cell proliferation under hypoxia. Protects cells against apoptosis in response to hypoxia and oxidative stress. {ECO
Induction: Up-regulated via the HIF1A signaling pathway in response to hypoxia.
Ptm: Phosphorylated by constitutively activated ABL1, FGFR1, FLT3 and JAK2 (in vitro), and this may also occur in cancer cells that express constitutively activated ABL1, FGFR1, FLT3 and JAK2. Phosphorylation at Tyr-243 and Tyr-244 strongly increases kinase activity, while phosphorylation at Tyr-136 has a lesser effect.
Similarity: Belongs to the PDK/BCKDK protein kinase family.
Similarity: Contains 1 histidine kinase domain.
Subcellular Location: Mitochondrion matrix .
Subunit: Homodimer, and heterodimer with PDK2. Interacts with the pyruvate dehydrogenase complex subunit DLAT, and is part of the multimeric pyruvate dehydrogenase complex that contains multiple copies of pyruvate dehydrogenase (E1), dihydrolipoamide acetyltransferase (DLAT, E2) and lipoamide dehydrogenase (DLD, E3).
Tissue Specificity: Expressed predominantly in the heart. Detected at lower levels in liver, skeletal muscle and pancreas.
KEGG pathways: HIF-1 signaling pathway
GO function: ATP binding (IEA); protein kinase activity (IDA); protein serine/threonine kinase activity (IEA); pyruvate dehydrogenase (acetyl-transferring) kinase activity (IDA)
GO process: cell proliferation (IMP); cellular metabolic process (TAS); glucose metabolic process (TAS); hypoxia-inducible factor-1alpha signaling pathway (IMP); intrinsic apoptotic signaling pathway in response to oxidative stress (IMP); protein phosphorylation (IDA); pyruvate metabolic process (TAS); regulation of acetyl-CoA biosynthetic process from pyruvate (TAS); regulation of glucose metabolic process (IMP); small molecule metabolic process (TAS)
GO component: mitochondrial matrix (TAS); mitochondrion (TAS)
Domains: Branched-chain alpha-ketoacid dehydrogenase kinase/Pyruvate dehydrogenase kinase, N-terminal; Histidine kinase-like ATPase, C-terminal domain; Signal transduction histidine kinase, core